A biochemical reaction

Equation:
Nicotinamide-beta-riboside + H2O <=> Nicotinamide + D-Ribose

Compounds:
* H2O (C00001, H2O)
* D-Ribose (C00121, C5H10O5)
* Nicotinamide (C00153, C6H6N2O)
* Nicotinamide-beta-riboside (C03150, C11H15N2O5)

Substrate-product pairs:
* Nicotinamide / Nicotinamide-beta-riboside (RC00033)
* D-Ribose / Nicotinamide-beta-riboside (RC00485)

Pathways:
* Nicotinate and nicotinamide metabolism (map00760)
* Metabolic pathways (map01100)

This reaction is N-ribosylnicotinamide ribohydrolase.
KEGG reaction R01273

Enzymes:
* uridine nucleosidase (EC 3.2.2.3)
* purine nucleosidase (EC 3.2.2.1)

Orthologs:
* uridine nucleosidase (URH1, K01240): budding yeast URH1; Arabidopsis URH2, URH1

Cross-references:
* RHEA: 30746

References:
* Belenky P et al. Nicotinamide riboside and nicotinic acid riboside salvage in fungi and mammals. Quantitative basis for Urh1 and purine nucleoside phosphorylase function in NAD+  metabolism. J Biol Chem 284:158-64 (2009) PMID:19001417
